OTULIN: pathway-derived functional interactions
Reactome functional interaction network. Organism: Homo sapiens.

OTULIN acts on [catalysis] UBB, UBC.
OTULIN is functionally linked, without direction, to [same complex, shared input] RBCK1, RNF31, SHARPIN.